Uncharacterized oxidoreductase YdjG (ydjG, b1771, UniProt P77256)

Organism: Escherichia coli K-12 MG1655
EC: 1.1.1.-
General function: aldo-keto reductase (NADP) activity

Gene Ontology:
Function: aldo-keto reductase (NADP) activity